SynGO synapse annotation of Cblb
GO-CAM causal activity model. Organism: Mus musculus.
Rationale: Figure 1b: confocal imaging of immunofluorescence labeling for Cbl-b and PSD-95 (DLG4) in cultured spinal cord dorsal horn neurons showed partial co-localization. Imaging resolution was too low to pinpoint precise synaptic localization. Figure 2: Cbl-b specifically interacts with NMDAR subunit GluN2B (GRIN2B) in co-immunoprecipitations from spinal cord dorsal horn of adult mice and HEK293T cells. Figure 3: Cbl-b enhanced the ubiquitination and reduced the surface expression of GluN2B in spinal neuron cultures and HEK293T cells. Figure 4: Cbl-b promotes the developmental decline of synaptic GluN2B receptors.. Experimental description: M&M: "The primary neurons were cultured as described previously (26). Briefly, the mouse pups (P1) were decapitated, and the dorsal quadrants of spinal cords were dissected into ice-cold Hanks' balanced salt solution (HBSS) supplemented with 10 mM Hepes." antibody: rabbit anti-Cbl-b antibody (Proteintech, Rosemont, IL, USA)
Gene products: Cblb

Annotated activities:
1. activity of Cblb [PMID 32606037]
   part of: regulation protein catabolic process at postsynapse (occurs in glutamatergic synapse (part of spinal cord)) [PMID 32606037]